2-Polyprenyl-3-methyl-6-methoxy-1,4-benzoquinone (cpd17684) in ModelSEED biochemistry

formula C18H24O3, charge 0

KEGG C17561

Formed in:
- S-Adenosyl-L-methionine + 2-Polyprenyl-6-methoxy-1,4-benzoquinone <=> S-Adenosyl-homocysteine + H+ + 2-Polyprenyl-3-methyl-6-methoxy-1,4-benzoquinone (rxn15783, EC 2.1.1.201)
Consumed in:
- NADPH + O2 + 2-Polyprenyl-3-methyl-6-methoxy-1,4-benzoquinone <=> H2O + NADP + 2-Polyprenyl-3-methyl-5-hydroxy-6-methoxy-1,4-benzoquinone (rxn15784, EC 1.14.13.-)